TRM13 (SGD:S000005485)
Organism: Saccharomyces cerevisiae S288C
Type: Gene Ontology causal activity model

Annotated activities:
- TRM13 acts in tRNA methylation [PMID 17242307]
- TRM13 acts in tRNA nucleoside ribose methylation [PMID 32053677]
- TRM13 has obsolete tRNA 2'-O-methyltransferase activity [PMID 17242307]
- TRM13 has zinc ion binding [PMID 30358795]
Other statements:
- TRM13 (located in cytoplasm) [PMID 14562095]
- TRM13 (located in nucleus) [PMID 14562095]